# SRC (SRC proto-oncogene, non-receptor tyrosine kinase) (part 2 of 2)

Organism: Homo sapiens
Source: PhosphoSitePlus kinase-substrate dataset
Notation: residue and position, then seven residues on each side, with modifiable residues in lower case

Substrates, continued:
- IKBKG: Y374 PLPPAPAyLssPLAL (in vivo)
- IQGAP1: Y1510 LVkLQQtyAALNskA in RasGAP_C (in vivo and in vitro)
- ITGB3: Y773 DtANNPLyKEAtstF in Integrin_b_cyt (in vivo); Y785 stFTNItyRGT____ in Integrin_b_cyt (in vivo)
- ITGB7: Y753 YRLSVEIyDRREySR in Integrin_b_cyt (in vitro); Y758 EIyDRREySRFEkEQ in Integrin_b_cyt (in vitro)
- JUP: Y644 RNEGTATyAAAVLFR (in vitro)
- KCNA3 (potassium voltage-gated channel subfamily A member 3): Y499 EGEEQSQyMHVGsCQ (in vivo); Y187 FSEEIRFyQLGEEAM in BTB_2 (in vivo)
- KCNB1: Y128 YWGIDEIyLESCCQA in BTB_2 (in vivo)
- KCND3: Y108 GKLHYPRyECISAYD in BTB_2 (in vivo)
- KCNJ1: Y337 SKTKEGKyRVDFHNF in IRK_C (in vivo and in vitro)
- KDR: Y1175 AQQDGKDyIVLPISE (in vivo)
- KHSRP: Y583 WAAYYSHyYQQPPGP (in vitro); Y317 GFGDrNEyGsRIGGG (in vitro); Y688 yYRQQAAyYGQtPGP in DUF1897 (in vitro)
- KIF11: Y211 VHNkDEVyQILEkGA in Kinesin (in vivo and in vitro); Y231 AAtLMNAyssRSHSV in Kinesin (in vivo and in vitro); Y125 ERsPNEEytWEEDPL in Kinesin (in vivo and in vitro)
- KIT: Y900 EHAPAEMyDIMKTCW in PK_Tyr_Ser-Thr (in vivo and in vitro, mouse kinase)
- KLF16: Y10 AAVACVDyFAADVLM (in vivo)
- KNSTRN: Y87 TSVVKtVySLQPPSA (in vivo)
- KRAS: Y32 QNHFVDEyDPTIEDs in Ras (in vivo and in vitro); Y64 DTAGQEEySAMRDQY in Ras (in vivo and in vitro)
- KRT19: Y391 LEGQEDHyNNLsAsk (in vivo and in vitro)
- L1CAM: Y1176 kDEtFGEyRSLEsDN in Bravo_FIGEY (in vitro)
- LASP1: Y171 IPtsAPVyQQPQQQP (in vivo); Y171 IPtsAPVyQQPQQQP (in vivo and in vitro, chicken kinase)
- LDHA: Y10 tLkDQLIyNLLkEEQ (in vivo and in vitro)
- LMNA: Y45 LNDrLAVyIDrVRsL in Filament (in vivo and in vitro)
- LPIN1: Y795 FPNTEPFyAAFGNRP in LNS2 (in vivo); Y413 DPEVAALyFPKNGDP (in vivo); Y398 HLGADGVyLDDLTDM (in vivo); Y795 FPNTEPFyAAFGNRP in LNS2 (in vitro, mouse kinase); Y413 DPEVAALyFPKNGDP (in vitro, mouse kinase); Y398 HLGADGVyLDDLTDM (in vitro, mouse kinase)
- LPP: Y301 GRyyEGyyAAGPGyG (in vivo); Y244 APssGQIyGsGPQGy (in vivo); Y300 QGRyyEGyyAAGPGy (in vivo)
- LRP1: Y4473 VEIGNPTyKMYEGGE (in vivo and in vitro); Y4507 TNFTNPVyATLyMGG (in vivo and in vitro)
- MAPRE1: Y247 QRIVDILyATDEGFV in EB1 (in vivo and in vitro)
- MAPT: Y18 MEDHAGtyGLGDRKD (in vitro)
- MDM2: Y281 EVyQVtVyQAGEsDt (in vitro); Y302 PEISLADyWKCtsCN in zf-RanBP (in vitro)
- MEGF10: Y1030 LSSSENPyATIKDPP (in vivo)
- MMP14: Y573 GtPRRLLyCQRsLLD in DUF3377 (in vivo and in vitro)
- MPZL1: Y263 NksEsVVyADIRKN_ (in vivo); Y241 sHQGPVIyAQLDHsG (in vivo)
- MSN: T558 LGRDKyKtLRQIRQG in ERM_C (in vivo, mouse kinase)
- MUC1: Y1229 sstDRsPyEKVsAGN (in vitro)
- MYH9: Y158 yAITDTAyRsMMQDr in Myosin_head (in vitro)
- MYLK: Y464 QEGsIEVyEDAGsHy in I-set (in vitro); Y471 yEDAGsHyLCLLKAR in I-set (in vitro)
- NCKIPSD (NCK interacting protein with SH3 domain): Y227 STSLDTLyTSSSPSE (in vitro); Y161 LGADGGLyQIPLPSS (in vitro)
- NDFIP2: Y167 TTSDTEVyGEFyPVP (in vitro); Y171 TEVyGEFyPVPPPyS in DUF2370 (in vivo and in vitro)
- NDUFV2 (NADH:ubiquinone oxidoreductase core subunit V2): Y193 VQINDNYyEDLTAKD in 2Fe-2S_thioredx (in vivo and in vitro)
- NEDD4: Y332 RRGsLQAyTFEEQPT (in vivo and in vitro); Y43 ILGASDPyVRVTLYD in C2 (in vivo and in vitro); Y647 RVAGMAVyHGKLLDG in HECT (in vivo and in vitro); Y585 DGEKGLDyGGVAREW (in vivo and in vitro); Y111 GQVDVPLyPLPTENP in C2 (in vivo and in vitro)
- NELFCD (negative elongation factor complex member C/D): Y6 __MDEDYyGSAAEWG in TH1 (in vivo and in vitro)
- NFE2L2: Y576 RDEDGkPysPSEYSL (in vivo)
- NFKBIA: Y42 DsMkDEEyEQMVkEL (in vivo, mouse kinase)
- NOS2 (nitric oxide synthase 2): Y1055 LPGKPKVyVQDILRQ in NAD_binding_1 (in vivo); Y151 IEFVNQYyGSFKEAK in NO_synthase (in vivo and in vitro)
- NOXA1: Y110 RGHAAIDyTQLGLRF (in vivo and in vitro)
- NPHP1: Y721 FDLSEQTyDFLGEMR (in vivo)
- NR1H4: Y77 QISSSSYySNLGFYP (in vivo and in vitro)
- NRAS: Y32 QNHFVDEyDPTIEDs in Ras (in vivo and in vitro)
- OCLN: Y398 KRtEQDHyEtDyttG (in vitro); Y402 QDHyEtDyttGGEsC (in vitro)
- OTUB1: Y26 EGVNCLAyDEAIMAQ (in vivo)
- PAG1: Y317 EEEIsAMyssVNKPG in PAG (in vivo)
- PAK1: S144 sNsQKyMsFtDksAE (in vivo)
- PAK2: S141 tVkQKyLsFtPPEkd (in vivo)
- PAK3: S154 VNNQKYMsFTSGDKS (in vivo)
- PANX1: Y199 KYPIVEQyLkTkkNS in Innexin (in vivo and in vitro); Y309 KTDVLkVyEILPTFD (in vivo and in vitro)
- PARP1: Y992 LYNEYIVyDIAQVNL in PARP (in vivo and in vitro)
- PBK: Y74 NPICNDHyRsVyQkR in Pkinase (in vivo and in vitro); Y272 DFDDEAYyAALGTRP in Pkinase (in vitro)
- PDCD6IP: Y319 KkDNDFIyHDrVPDL in BRO1 (in vitro)
- PDHA1: Y289 MELQTYRyHGHsMsD in E1_dh (in vitro)
- PDPK1: Y376 DEDCyGNyDNLLSQF (in vivo and in vitro); Y373 sEDDEDCyGNyDNLL (in vivo and in vitro)
- PEAK1: Y635 IVINPNAyDNLAIyK (in vivo)
- PELP1: Y920 EEEDEEEyFEEEEEE (in vivo)
- PFN1: Y129 GLINkkCyEMAsHLR in Profilin (in vitro)
- PIP5K1C: Y649 TDERSWVysPLHYSA (in vivo and in vitro)
- PKD1: Y4237 NQATEDVyQLEQQLH (in vitro)
- PKP3 (plakophilin 3): Y195 PGGLDDRysLVsEQL (in vivo and in vitro)
- PLCG2: Y753 ERDINSLyDVsRMyV (in vitro); Y759 LyDVsRMyVDPsEIN (in vitro)
- PLD2: Y511 FFWLGKDySNLITKD (in vitro)
- PLEKHG2: Y489 sEPVKDPyVMFPQNA (in vivo)
- PLSCR1: Y69 PVPNQPVyNQPVyNQ (in vitro); Y74 PVyNQPVyNQPVGAA (in vitro)
- PPP2CA (protein phosphatase 2 catalytic subunit alpha): Y127 SRQITQVyGFYDECL in Metallophos (in vivo); Y307 VTRRtPDyFl_____ (in vivo and in vitro); Y284 ELDDTLkySFLQFDP (in vivo)
- PRC1: Y464 QTETEMLyGsAPRtP in MAP65_ASE1 (in vivo)
- PRKAA2 (protein kinase AMP-activated catalytic subunit alpha 2): Y179 tsCGsPNyAAPEVIS in Pkinase (in vivo and in vitro)
- PRKCD: Y313 ssEPVGIyQGFEKkT (in vitro); Y334 MQDNsGtyGkIWEGs (in vitro)
- PRKD1: Y502 TTANVVYyVGENVVN in PH (in vivo); Y432 KEGWMVHyTSKDTLR in PH (in vivo); Y95 KFPECGFyGMYDKIL (in vivo); Y463 NDTGsRYyKEIPLSE in PH (in vivo)
- PRKD2: Y87 kFPECGFyGLYDkIL (in vivo and in vitro)
- PRMT5: Y324 DNLESQTyEVFEkDP in PRMT5 (in vivo and in vitro)
- PROM1: Y828 RMDsEDVyDDVEtIP (in vivo and in vitro); Y852 GYHkDHVyGIHNPVM (in vivo and in vitro)
- PTEN: Y155 AQEALDFyGEVRTRD (in vivo); Y174 TIPSQRRyVyyysyL (in vivo); Y46 AERLEGVyRNNIDDV (in vivo); Y240 RREDKFMyFEFPQPL in PTEN_C2 (in vivo and in vitro); Y377 sDNEPDHyRYsDttD (in vivo); Y315 RADNDKEyLVLtLtK in PTEN_C2 (in vivo); Y68 HKNHYkIyNLCAERH (in vivo)
- PTK2: Y925 DRsNDkVyENVtGLV in Focal_AT (in vivo and in vitro); Y577 yMEDstyyKAsKGKL in PK_Tyr_Ser-Thr (in vitro); Y1007 kMKLAQQyVMTSLQQ in Focal_AT (in vitro); Y898 LSsPADSyNEGVKLQ (in vitro); Y407 IIDEEDtytMPSTRD (in vitro); Y742 HMVQTNHyQVSGYPG (in vitro); Y397 sVsEtDDyAEIIDEE (in vivo and in vitro); Y861 PIGNQHIyQPVGKPD (in vivo and in vitro); Y441 GDVHQGIyMsPENPA in PK_Tyr_Ser-Thr (in vitro); Y194 ALEKKSNyEVLEkDV in FERM_M (in vitro); Y576 RyMEDstyyKAsKGK in PK_Tyr_Ser-Thr (in vitro)
- PTK2B: Y402 CsIEsDIyAEIPDEt (in vivo and in vitro)
- PTPN6: Y564 sKHkEDVyENLHTkN (in vitro); Y536 QkGQEsEyGNItyPP (in vivo and in vitro)
- PTPRA: Y789 yIDAFSDyANFK___ (in vivo)
- PTPRJ: Y1320 NtTAMtIyENLAPVT (in vivo and in vitro); Y1311 DSkVDLIyQNtTAMt (in vivo and in vitro)
- PTTG1IP: Y174 LFkEENPyARFENN_ (in vivo)
- PXN: Y88 PQsssPVyGsSAKTs in Paxillin (in vivo)
- RAB34: Y247 NsDDsNLyLTASkKK (in vivo and in vitro)
- RAC1 (Rac family small GTPase 1): Y64 DTAGQEDyDRLRPLs in Ras (in vitro)
- RACK1: Y246 LCFSPNryWLCAATG in WD40 (in vivo and in vitro); Y52 LtrDEtNyGIPQRAL (in vitro); Y228 LNEGkHLyTLDGGDI in WD40 (in vivo and in vitro)
- RAF1: Y341 GQRDssyyWEIEASE (in vivo and in vitro); Y340 RGQRDssyyWEIEAS (in vivo); Y341 GQRDssyyWEIEASE (in vitro, chicken kinase); Y340 RGQRDssyyWEIEAS (in vitro, chicken kinase)
- RAPGEF1: Y504 APIPSVPyAPFAAIL (in vivo)
- RBM10: Y434 SEEPPVDySYYQQDE (in vitro); Y905 LGArGSsyGVTSTES (in vitro); Y16 RGDRTGRyGATDRSQ (in vitro)
- RET: Y905 DVyEEDsyVKRsQGR in PK_Tyr_Ser-Thr (in vitro); Y905 DVyEEDsyVKRsQGR in PK_Tyr_Ser-Thr (in vivo, mouse kinase)
- RGS16: Y177 RFLkSPAyRDLAAQA in RGS (in vitro); Y168 TLMEKDSyPRFLkSP in RGS (in vivo and in vitro)
- RHBG: Y429 SPPDSQHyEDQVHWQ (in vitro)
- RHOA: Y34 kDQFPEVyVPTVFEN in Ras (in vivo); Y66 DtAGQEDyDRLRPLS in Ras (in vivo)
- RHOU: Y254 SkSWWKKyCCFV___ (in vivo)
- RIPK1: Y384 kLQDEANyHLyGsRM (in vivo)
- RMDN3: Y176 DAESEGGytTANAEs (in vivo)
- RPS6KA3: Y483 IItLkDVyDDGKyVY in Pkinase (in vitro); Y707 KGAMAAtysALNRNQ (in vitro); Y529 TITKTVEyLHAQGVV in Pkinase (in vivo and in vitro); Y580 GLLMtPCytANFVAP in Pkinase (in vitro); Y470 EIEILLRyGQHPNII in Pkinase (in vitro); Y644 KFSLSGGyWNSVSDT in Pkinase (in vitro); Y488 DVyDDGKyVYVVTEL in Pkinase (in vivo and in vitro)
- RPS6KB2: Y45 GLEPVGHyEEVELTE (in vivo and in vitro)
- RRAS: Y66 DPTIEDSyTKICSVD in Ras (in vivo)
- SDC1: Y286 KkkDEGsysLEEPkQ in Syndecan (in vitro)
- SDC2: Y179 RKkDEGSyDLGErkP in Syndecan (in vitro)
- SDC4 (syndecan 4): Y180 KkKDEGsyDLGKKPI in Syndecan (in vivo and in vitro); Y197 kAPtNEFyA______ (in vivo)
- SDCBP: Y46 IPHDGNLyPRLyPEL (in vitro); Y4 ____MsLyPsLEDLk (in vivo)
- SDHA: Y215 SLRYDTSyFVEYFAL in FAD_binding_2 (in vivo and in vitro)
- SF3B2 (splicing factor 3b subunit 2): Y379 VtEEPEIyEPNFIFF (in vitro); Y592 TIHGDLyyEGKEFET in DUF382 (in vitro)
- SFPQ: Y691 GPGtPAGyGrGrEEy (in vitro); Y597 RRQREESySRMGyMD (in vitro)
- SH3GL1: Y315 QPSCKALyDFEPEND in SH3_1 (in vivo and in vitro)
- SH3GLB1: Y80 ARIEEFVyEkLDRKA in BAR (in vivo and in vitro)
- SH3PXD2B: Y508 DMSASAGyEEIsDPD (in vivo)
- SHC1: Y194 EEPPDHQyyNDFPGK (in vitro); Y272 ELFDDPSyVNVQNLD (in vitro); Y350 EPPDHQyyNDFPGKE (in vivo and in vitro); Y349 EEPPDHQyyNDFPGK (in vivo and in vitro); Y427 ELFDDPsyVNVQNLD (in vivo); Y195 EPPDHQyyNDFPGKE (in vitro)
- SHC3: Y218 GDGSDHPyyNSIPSK (in vitro); Y256 FAGKEQTyyQGRHLG (in vitro); Y301 PTGEAPTyVNTQQIP (in vitro); Y257 AGKEQTyyQGRHLGD (in vitro); Y283 RQGSSDIySTPEGKL (in vitro); Y219 DGSDHPyyNSIPSKM (in vitro)
- SIRT2: Y104 RSPStGLyDNLEKYH in SIR2 (in vivo)
- SLC11A1: Y15 QRLSGSSyGSISSPT (in vivo)
- SLC25A4: Y195 RAAyFGVyDtAkGML in TM; Mito_carr (in vitro)
- SLC6A4: Y47 SGQISNGysAVPSPG in 5HT_transport_N (in vivo); Y142 MELALGQyHRNGCIs in SNF (in vivo)
- SNCA: Y125 VDPDNEAyEMPsEEG in Synuclein (in vivo)
- SOCS1 (suppressor of cytokine signaling 1): Y80 LLDACGFyWGPLSVH in SH2 (in vitro)
- SPRY2 (sprouty RTK signaling antagonist 2): Y55 AIRNTNEytEGPTVV (in vivo and in vitro)
- SPTAN1: Y1073 MkQVEELyHsLLELG (in vitro); Y1176 AVQQQEVyGMMPRDE (in vitro)
- SRC: Y93 VTTFVALyDyEsRTE in SH3_1 (in vivo); Y530 FTstEPQyQPGENL_ (in vitro); Y338 VVSEEPIyIVTEyMS in PK_Tyr_Ser-Thr (in vitro); Y419 RLIEDNEytARQGAk in PK_Tyr_Ser-Thr (in vivo and in vitro); Y419 RLIEDNEytARQGAk in PK_Tyr_Ser-Thr (in vivo, mouse kinase); Y530 FTstEPQyQPGENL_ (in vivo, rat kinase)
- SRRT: Y92 DEHSSDPyHSGYEMP (in vitro); Y798 tPQGLMPyGQPRPPI in ARS2 (in vitro); Y836 YGAGrGNyDAFrGQG in ARS2 (in vitro); Y175 AVKRyNDyKLDFRRQ in SERRATE_Ars2_N (in vitro)
- STAP2: Y250 PFLLDEDyEKVLGyV (in vivo); Y22 GVLPSHYyESFLEKK in PH (in vivo); Y322 GDGPAVDyENQDVAS (in vivo)
- STAT1: Y701 DGPkGtGyIktELIs (in vivo)
- STAT3: Y705 DPGsAAPyLktKFIC (in vivo); Y68 LGEIDQQySRFLQES in STAT_int (in vivo); Y45 IESQDWAyAASkESH in STAT_int (in vivo)
- STAT5A: Y694 LAkAVDGyVkPQIkQ (in vivo and in vitro)
- STAT5B: Y699 tAkAVDGyVkPQIkQ (in vivo)
- STING1: Y245 RVysNSIyELLENGQ in TMEM173 (in vivo)
- SYNJ2: Y490 LLLVGDVyGEEVADK (in vitro)
- TBK1: Y179 sLyGTEEyLHPDMYE in Pkinase (in vivo, mouse kinase)
- TERT: Y707 QDPPPELyFVKVDVT (in vivo)
- TFG: Y33 IHNEDITyDELVLMM in PB1 (in vitro); Y247 EGQMYQQyQQQAGYG (in vitro)
- TFRC: Y20 FGGEPLsytRFsLAR (in vivo)
- TGFBR2: Y284 KIFPYEEyASWKTEk in PK_Tyr_Ser-Thr (in vitro); Y284 KIFPYEEyASWKTEk in PK_Tyr_Ser-Thr (in vivo, mouse kinase)
- THOC5: Y225 EIEVKKEyLSSLQPR in FmiP_Thoc5 (in vivo)
- THRAP3: Y344 AAsGGAAytKRyLEE in THRAP3_BCLAF1 (in vitro); Y68 ErNHPrVyQNrDFrG (in vitro); Y107 NrGGYGNyrSNWQNy (in vitro); Y118 WQNyrQAysPRRGRS (in vitro)
- THRB (thyroid hormone receptor beta): Y406 FLLAFEHyINYRKHH in Hormone_recep (in vivo and in vitro)
- TIMP2: Y90 EKDIEFIyTAPSSAV in TIMP (in vivo and in vitro); Y165 RCPMIPCyISSPDEC in TIMP (in vivo and in vitro); Y62 VDsGNDIyGNPIkRI in TIMP (in vivo and in vitro)
- TLR3: Y759 EQFEYAAyIIHAYKD in TIR (in vivo and in vitro)
- TNK2 (tyrosine kinase non receptor 2): Y860 KVsstHyyLLPERPs (in vivo, mouse kinase); Y859 KKVsstHyyLLPERP (in vivo, mouse kinase); Y860 KVsstHyyLLPERPs (in vitro); Y859 KKVsstHyyLLPERP (in vitro); Y827 SFASDPkyAtPQVIQ in Inhibitor_Mig-6 (in vitro)
- TNS3: Y1206 sHsFRGAyGLAMKVA in SH2 (in vivo and in vitro); Y1173 QDTSkFWykADISRE in SH2 (in vivo and in vitro); Y1256 kGCsNEPyFGsLtAL in SH2 (in vivo and in vitro)
- TP53: Y220 rHsVVVPyEPPEVGS in P53 (in vivo and in vitro); Y126 AkSVTCTySPALNkM in P53 (in vivo and in vitro)
- TP73: Y28 SLEPDStyFDLPQSS (in vivo)
- TRIM25: Y278 NSkFDtIyQILLkkk (in vivo)
- TRIP10: Y471 ESQDTPIyTEFDEDF (in vivo)
- TRIP6: Y55 PLPsEQCyQAPGGPE (in vivo and in vitro)
- TRPC3: Y299 KGLASPAyLSLSSED (in vitro, chicken kinase); Y221 ELQDDDFyAyDEDGT in TRP_2 (in vitro, chicken kinase); Y122 RFLDAAEyGNIPVVR in Ank_2 (in vitro, chicken kinase); Y223 QDDDFyAyDEDGTRF in TRP_2 (in vitro, chicken kinase)
- TRPV1 (transient receptor potential cation channel subfamily V member 1): Y200 ASYtDSYyKGQTALH in Ank_2 (in vivo)
- TUBB3: Y340 IQskNssyFVEWIPN in Tubulin_C (in vivo)
- UGT2B7: Y438 RVINDPSyKENVMKL in UDPGT (in vivo and in vitro)
- USP2: S207 ENYGRKGsASQVPSQ (in vivo); S225 SRVPEIIsPTYRPIG (in vivo)
- VAMP7: Y45 SENNKLTySHGNYLF in Longin (in vivo and in vitro)
- VAV3: Y173 EDEGGEVyEDLMKAE (in vivo)
- VIL1: Y256 LKAALKLyHVsDsEG (in vitro); Y60 KTASSLSyDIHyWIG in Gelsolin (in vitro); Y64 SLSyDIHyWIGQDSS in Gelsolin (in vitro); Y81 EQGAAAIyTTQMDDF in Gelsolin (in vitro); Y46 SFFDGDCyIILAIHK in Gelsolin (in vitro)
- WASF1: Y125 PIPLQETyDVCEQPP (in vivo and in vitro)
- WBP2 (WW domain binding protein 2): Y231 AEAAASAyyNPGNPH (in vivo); Y192 MMDGAMGyVQPPPPP (in vivo)
- WNK4: Y1164 KKEIEDLySRLGKQP (in vivo); Y1113 PSPVWMNySySSLCL (in vivo); Y1115 PVWMNySySSLCLSS (in vivo)
- WWOX: Y33 TTkDGWVyYANHTEE in WW (in vivo and in vitro)
- XRCC6: Y530 DEFkELVyPPDyNPE in Ku_C (in vivo)
- YAP1: Y407 sGLsMsSySVPRtPD (in vivo); Y341 PFLNSGTyHSRDEST (in vivo and in vitro); Y394 QQNRFPDyLEAIPGT (in vivo and in vitro); Y357 SGLSMSSySVPRtPD (in vivo and in vitro)
- ZAP70: Y319 tsVyEsPysDPEELk (in vivo)
- ZC3H4: Y247 SRGRGRGyRGRGSRG (in vitro); Y1218 PTDRYNSyNRPRPKA (in vitro); Y158 GHRKyREysPPyAPs (in vitro)
